SR 48968
Mustela putorius furo, Comparative Toxicogenomics Database, MeSH C073839

SR 48968 results in decreased activity of protein:
- TAC1 (PMID 7889271)
